thioesterase
KEGG ortholog K21791
Symbol: redJ

[Reactions catalysed]
  Dodecanoyl-[acyl-carrier protein] + H2O <=> Acyl-carrier protein + Dodecanoic acid (R04014)

[Pathways]
  Prodigiosin biosynthesis (map00333)
  Metabolic pathways (map01100)
  Biosynthesis of secondary metabolites (map01110)

[Modules]
  Undecylprodigiosin biosynthesis, L-proline => undecylprodigiosin (M00838)

[Cross-references]
  COG: COG3208

[References]
  Whicher JR et al. Structure and function of the RedJ protein, a thioesterase from the prodiginine biosynthetic pathway in Streptomyces coelicolor. J Biol Chem 286:22558-69 (2011) doi:10.1074/jbc.M110.213512
